N(6),N(6),N(6)-trimethyl-L-lysine(in) = N(6),N(6),N(6)-trimethyl-L-lysine(out)
Rhea reaction RHEA:86419

Left side:
- N(6),N(6),N(6)-trimethyl-L-lysine [N6,N6,N6-trimethyl-L-lysine zwitterion] (inside): CHEBI:58100; formula C9H21N2O2, charge 1; SMILES C[N+](C)(C)CCCC[C@H]([NH3+])C(=O)[O-]
Right side:
- N(6),N(6),N(6)-trimethyl-L-lysine [N6,N6,N6-trimethyl-L-lysine zwitterion] (outside): CHEBI:58100; formula C9H21N2O2, charge 1; SMILES C[N+](C)(C)CCCC[C@H]([NH3+])C(=O)[O-]
Reaction SMILES (left to right): C[N+](C)(C)CCCC[C@H]([NH3+])C(=O)[O-]>>C[N+](C)(C)CCCC[C@H]([NH3+])C(=O)[O-]
Status: approved, transport across a membrane, chemically balanced.

Enzymes curated in Swiss-Prot (2 proteins, 2 organisms):
- Homo sapiens (Human): SLC25A45, Methylated amino-acid transporter SLC25A45 (Q8N413; experimental; PMID:41075780, PMID:41075794, PMID:41505503)
- Mus musculus (Mouse): Slc25a45, Methylated amino-acid transporter SLC25A45 (Q8CFJ7; experimental; PMID:41505503)

Literature: PMID:41075794, PMID:41075780
